Equation: carboxyspermidine + NADP(+) + H2O = L-aspartate 4-semialdehyde + putrescine + NADPH + H(+)
Left side:
- carboxyspermidine [carboxyspermidine(2+)]: CHEBI:65072; formula C8H21N3O2, charge 2; SMILES [NH3+]CCCC[NH2+]CC[C@H]([NH3+])C(=O)[O-]
- NADP(+) [NADP(3−)]: CHEBI:58349; formula C21H25N7O17P3, charge -3; SMILES NC(=O)c1ccc[n+]([C@@H]2O[C@H](COP(=O)([O-])OP(=O)([O-])OC[C@H]3O[C@@H](n4cnc5c(N)ncnc54)[C@H](OP(=O)([O-])[O-])[C@@H]3O)[C@@H](O)[C@H]2O)c1
- H2O [water]: CHEBI:15377; formula H2O, charge 0; SMILES O
Right side:
- L-aspartate 4-semialdehyde [L-aspartic acid 4-semialdehyde zwitterion]: CHEBI:537519; formula C4H7NO3, charge 0; SMILES [NH3+][C@@H](CC=O)C(=O)[O-]
- putrescine [1,4-butanediammonium]: CHEBI:326268; formula C4H14N2, charge 2; SMILES [NH3+]CCCC[NH3+]
- NADPH [NADPH(4−)]: CHEBI:57783; formula C21H26N7O17P3, charge -4; SMILES NC(=O)C1=CN([C@@H]2O[C@H](COP(=O)([O-])OP(=O)([O-])OC[C@H]3O[C@@H](n4cnc5c(N)ncnc54)[C@H](OP(=O)([O-])[O-])[C@@H]3O)[C@@H](O)[C@H]2O)C=CC1
- H(+) [hydron]: CHEBI:15378; formula H, charge 1; SMILES [H+]
Reaction SMILES (left to right): [NH3+]CCCC[NH2+]CC[C@H]([NH3+])C(=O)[O-].NC(=O)C1=CC=C[N+]([C@@H]2O[C@H](COP(=O)([O-])OP(=O)([O-])OC[C@H]3O[C@@H](N4C=NC5=C4N=CN=C5N)[C@H](OP(=O)([O-])[O-])[C@@H]3O)[C@@H](O)[C@H]2O)=C1.[H]O[H]>>[H]C(=O)C[C@H]([NH3+])C(=O)[O-].[NH3+]CCCC[NH3+].NC(=O)C1=CN([C@@H]2O[C@H](COP(=O)([O-])OP(=O)([O-])OC[C@H]3O[C@@H](N4C=NC5=C4N=CN=C5N)[C@H](OP(=O)([O-])[O-])[C@@H]3O)[C@@H](O)[C@H]2O)C=CC1.[H+]
Status: approved, chemically balanced.

Enzymes curated in Swiss-Prot (2 proteins, 2 organisms):
- Vibrio alginolyticus (strain ATCC 17749 / DSM 2171 / NBRC 15630 / NCIMB 1903 / NCTC 12160 / XII-53): N646_1023 (P0DPE4; experimental; PMID:1955861)
- Vibrio cholerae serotype O1 (strain ATCC 39315 / El Tor Inaba N16961): VC_1624 (Q9KRL3; curator inference; PMID:19196710)

Literature: PMID:1955861, PMID:22025614, PMID:19196710

Enzyme classification: EC 1.5.1.43, carboxynorspermidine synthase
Gene Ontology function: GO:0102143 carboxynorspermidine dehydrogenase activity
Cross-references: MetaCyc RXN-11566; KEGG R09079
Rhea entry RHEA:34111.
